Molybdopterin biosynthesis in Parasynechococcus marenigrum (strain WH8102)

Class: Cofactor biosynthesis

Member: GTP 3',8-cyclase, gene moaA (SYNW2460), UniProt Q7U3H2, EC 4.1.99.22
  GTP + AH2 + S-adenosyl-L-methionine = (8S)-3',8-cyclo-7,8-dihydroguanosine 5'-triphosphate + 5'-deoxyadenosine + L-methionine + A + H(+) [RHEA:49576]
  Cofactors: [4Fe-4S] cluster
  Evidence for the pathway: by sequence model
